# GNPTG
Organism: Homo sapiens
Identifier: Q9UJJ9
Protein name: N-acetylglucosamine-1-phosphotransferase subunit gamma

Regulation collected from pathway and interaction resources:
Transcription factors without a cited paper, each regulates transcription of GNPTG: E2F4 [PAZAR, RegNetwork, TRED, DoRothEA confidence A]
Binding partners, no direction known: UPF1 [HPRD, SPIKE; PMID 15231747, 17145710]

Intercellular roles and location: extracellular, intracellular, secreted